MNXR170142: reaction in the MetaNetX namespace

Reaction: ursodeoxycholoyl-CoA (MNXM722419) + allodeoxycholate (MNXM737193) = ursodeoxycholate (MNXM728837) + allodeoxycholoyl-CoA (MNXM745330)
Mass and charge balanced.
Compounds:
- ursodeoxycholoyl-CoA (MNXM722419; chebi:137679), C45H70N7O19P3S, charge -4, SMILES C[C@H](CCC(=O)SCCNC(=O)CCNC(=O)[C@H](O)C(C)(C)COP(=O)([O-])OP(=O)([O-])OC[C@H]1O[C@@H](N2C=NC3=C2N=CN=C3N)[C@H](O)[C@@H]1OP(=O)([O-])[O-])[C@H]1CC[C@H]2[C@@H]3[C@@H](O)C[C@@H]4C[C@H](O)CC[C@]4(C)[C@H]3CC[C@]12C
- allodeoxycholate (MNXM737193; chebi:137662), C24H39O4, charge -1, SMILES C[C@H](CCC(=O)[O-])[C@H]1CC[C@H]2[C@@H]3CC[C@H]4C[C@H](O)CC[C@]4(C)[C@H]3C[C@H](O)[C@]12C
- ursodeoxycholate (MNXM728837; chebi:78604), C24H39O4, charge -1, SMILES C[C@H](CCC(=O)[O-])[C@H]1CC[C@H]2[C@@H]3[C@@H](O)C[C@@H]4C[C@H](O)CC[C@]4(C)[C@H]3CC[C@]12C
- allodeoxycholoyl-CoA (MNXM745330; chebi:137664), C45H70N7O19P3S, charge -4, SMILES C[C@H](CCC(=O)SCCNC(=O)CCNC(=O)[C@H](O)C(C)(C)COP(=O)([O-])OP(=O)([O-])OC[C@H]1O[C@@H](N2C=NC3=C2N=CN=C3N)[C@H](O)[C@@H]1OP(=O)([O-])[O-])[C@H]1CC[C@H]2[C@@H]3CC[C@H]4C[C@H](O)CC[C@]4(C)[C@H]3C[C@H](O)[C@]12C

The same reaction in each source database:
- Rhea 53804: allodeoxycholoyl-CoA + ursodeoxycholate = ursodeoxycholoyl-CoA + allodeoxycholate
